phosphate acquisition

Organism: Arabidopsis thaliana
Source: AraCyc 15.0

Steps:
1. H2O + a phosphate monoester => phosphate + an alcohol (EC 3.1.3.2; ACID-PHOSPHATASE-RXN)
   enzyme: acid phosphatase, encoded by AT4G25150.1, AT2G01890.1, AT4G29260.1, AT3G17790.1, AT1G54780.1, AT2G01880.1, AT3G52820.1, AT3G52780.1, AT1G56360.1, AT2G18130.1, AT2G38600.1, AT2G39920.1, AT1G52940.1, AT1G14700.1, AT5G44020.1, AT1G04040.1, AT4G36350.1, AT3G44620.2, AT2G16430.2, AT4G29270.1, AT3G52810.1, AT2G32770.3, AT3G20500.1, AT5G51260.1; evidence: computational
   enzyme: acid phosphatase, encoded by PAP26 (AT5G34850.1), PAP12 (AT2G27190.1); evidence: experimental, PMID 20545876
   enzyme: acid phosphatase, encoded by AT4G13700.1; evidence: experimental, PMID 16244908
   enzyme: acid phosphatase / phosphotransferase, encoded by AT1G25230.3, AT3G07130.2, AT5G24780.1; evidence: computational
   enzyme: acid phosphatase, encoded by AT5G24770.1; evidence: computational, experimental, PMID 16258019
   enzyme: acid phosphatase, encoded by AT3G46120.1; evidence: computational, experimental, PMID 15465053

Genes (32): AT4G25150, PAP8, PAP26, AT4G29260, PAP17, TLP18.3, PAP12, PAP7, PAP22, PAP20, PAP23, AT1G25230, PAP6, PAP11, AT2G38600, VSP2, AT2G39920, PAP5, PAP19, PAP3, AT5G44020, PAP15, AT1G04040, PAP25, AT3G44620, VSP1, PAP10, AT4G29270, PAP21, PAP13, PAP18, AT5G51260

Identifier: PWY-6348
Pathway class: Phosphorus Compound Metabolism
Evidence: experimental
References: PMID 19168668, 12473124, 16244908

Summary:
General Background

Plant growth and development requires macro and micronutrients, some of which are available only from external sources like the soil in which they grow. Phosphorous is one such essential macronutrient, it is usually absorbed and utilized by the plants in the form of phosphate (also known as inorganic phosphate, or Pi) [PMID 18713395]. Many soils are deficient in phosphate, leading to phosphate starvation for plants growing in them. Plants develop several strategies to overcome phosphate limitation, including morphological, biochemical and physiological responses to enhance the acquisition of this vital macronutrient. These combined responses enhance the chances of plants to survive the prospects of phosphate starvation. Due to continous leaching, ancient soils are known to become limited in the availability of phosphate. 

Once absorbed, the phosphate is utilized inside the cells at optimum cellular concentration for the various developmental and biochemical processes. Phosphate acquisition is a complicated process and has various modified routes. The phosphate homeostasis is maintained by acquisition, limited consumption and effective recycling, when the supply and demand is not equitable. The molecular basis for these strategies is being studied in a number of species [PMID 19168668]. The Gulf Ryegrass is an ideal model plant as it hyperaccumulates phosphate utilizing multiple acquisition and mobilization systems under varying phosphate regimes [PMID 1882180]. In some plants the chief enzymes that partcipate in the transport and recycling of phosphate are developmentally regulated [PMID 12021284]. 

About This Pathway

The Purple Acid Phosphatases (PAP's) are said to play a role in phosphate salvaging when cells are depleted or starved of phosphate and under oxidative stress. Thus PAP's are crucial for the cellular metabolism and energy transduction processes. PAP's have also been isolated from mammalian and fungal sources, although the physiological function of these enzymes has yet to be established [PMID 10510276]. Genes encoding such enzymes are also present in some bacteria, including cyanobacteria, but their role is not clear. It has been suggested that they prevent damage caused by generated by invaded host cells (mycobacteria) or by the light-harvesting complex (cyanobacteria) [PMID 11024303]. However, the enzyme of Burkholderia cenocepacia J2315 is induced by lack of phosphate and excreted from the cell, suggesting it may be involved in phosphate acquisition [PMID 19376213].

The PAP enzymes may exist in two forms: the inactive purple form, where the redox-active iron is in the ferric state, and the active pink form, where the iron is reduced to the ferrous state.The PAP's are expressed in a tissue specific manner and often exist as isozymes [PMID 16244908, 15375722]. The isozymes exhibit variation in molecular structure, substrate specficity and localization.

Some PAP's, such as alkaline peroxidase / purple acid phosphatase from Solanum lycopersicum, are multifunctional enzymes that have both a purple acid phosphatase and an alkaline peroxidase function. These enzymes are hypothesized to function in the production of reactive oxygen species (ROS) [PMID 12473124]. The phosphatase and oxygen radical-generating activities of PAP's are functionally independent, similar to those of mammalian PAP [PMID 11890682].
